MNXR115044: calmodulin-lysine N-methyltransferase

Reaction: S-adenosyl-L-homocysteine + H(+) + N(6)-methyl-L-lysine residue = S-adenosyl-L-methionine + a [calmodulin] L-lysine
Mass and charge balanced.
Compounds:
- S-adenosyl-L-homocysteine (MNXM1102167; chebi:57856), C14H20N6O5S, charge 0, SMILES NC1=NC=NC2=C1N=CN2[C@@H]1O[C@H](CSCC[C@H]([NH3+])C(=O)[O-])[C@@H](O)[C@H]1O
- H(+) (MNXM1; mnx:PROTON), H, charge 1, SMILES [H+]
- N(6)-methyl-L-lysine residue (MNXM731320; chebi:61929), C7H15N2O*2, charge 1, SMILES [*]N[C@@H](CCCC[NH2+]C)C([*])=O
- S-adenosyl-L-methionine (MNXM1363767; chebi:59789), C15H23N6O5S, charge 1, SMILES C[S+](CC[C@H]([NH3+])C(=O)[O-])C[C@H]1O[C@@H](N2C=NC3=C2N=CN=C3N)[C@H](O)[C@@H]1O
- a [calmodulin] L-lysine (MNXM96254; metacycM:CPD-8580), C6H13N2O*2, charge 1, SMILES [*]N[C@@H](CCCC[NH3+])C([*])=O
EC numbers: 2.1.1.60 (calmodulin-lysine N-methyltransferase)

The same reaction in each source database:
- MetaCyc 2.1.1.60-RXN: S-adenosyl-L-methionine + a [calmodulin] L-lysine => a [calmodulin] N6-methyl-L-lysine + S-adenosyl-L-homocysteine + 2 H+
